GDP-mannose 4,6 dehydratase (GMDS, UniProt O60547)

Organism: Homo sapiens
Cofactors: NADP
EC: 4.2.1.47

Function
Catalyzes the conversion of GDP-D-mannose to GDP-4-dehydro-6-deoxy-D-mannose.

Reactions catalysed
Guanosine diphosphate mannose => GDP-4-Dehydro-6-deoxy-D-mannose + Water
Guanosine diphosphate mannose <=> GDP-4-Dehydro-6-deoxy-D-mannose + Water